Leukotriene E4
Homo sapiens, Comparative Toxicogenomics Database, MeSH D017999

Leukotriene E4 binds to protein:
- CYSLTR1 (PMID 8384568)

Leukotriene E4 results in increased activity of protein:
- CYSLTR2 (PMID 10851239)

Interactions in context:
- [zileuton results in decreased activity of ALOX5 protein] which results in decreased abundance of Leukotriene E4 (PMID 10764316, 8621850)
- Leukotriene E4 binds to and results in increased activity of CYSLTR1 protein (PMID 10462554, 12853847, 9620942)
- [Leukotriene E4 binds to and results in increased activity of CYSLTR1 protein] which results in increased abundance of Calcium (PMID 10462554, 12853847)
- montelukast inhibits the reaction [Leukotriene E4 binds to and results in increased activity of CYSLTR1 protein] (PMID 9620942)
- zafirlukast inhibits the reaction [Leukotriene E4 binds to and results in increased activity of CYSLTR1 protein] (PMID 9620942)
- Leukotriene E4 binds to and results in increased activity of CYSLTR2 protein (PMID 11093801)
- [Leukotriene E4 binds to and results in increased activity of CYSLTR2 protein] which results in increased abundance of Calcium (PMID 11093801)
- [Leukotriene E4 results in increased activity of CYSLTR2 protein] which results in increased abundance of Calcium (PMID 10851239)
